HDGFL2 (hepatoma-derived growth factor-related protein 2)
Signalling relations curated in SPIKE. Organism: Homo sapiens.

- Upstream: ATM regulates (effect not stated) HDGFL2 by phosphorylation [Matsuoka 2007, PMID 17525332] [Bennetzen 2010, PMID 20164059]
- Interacts with: ARRB1 (IP) [PMID 17353931]